Pyridoxine 5'-phosphate biosynthesis in Shewanella sp. (strain MR-4)

Class: Cofactor biosynthesis

Sub-pathway: pyridoxine 5'-phosphate from D-erythrose 4-phosphate
Step 1 of 5: D-erythrose-4-phosphate dehydrogenase, gene epd (Shewmr4_0774), UniProt Q0HM63, EC 1.2.1.72
  D-erythrose 4-phosphate + NAD(+) + H2O = 4-phospho-D-erythronate + NADH + 2 H(+) [RHEA:12056]
  Location: Cytoplasm
  Evidence for the pathway: by sequence model
Step 2 of 5: Erythronate-4-phosphate dehydrogenase, gene pdxB (Shewmr4_1423), UniProt Q0HKB6, EC 1.1.1.290
  4-phospho-D-erythronate + NAD(+) = (R)-3-hydroxy-2-oxo-4-phosphooxybutanoate + NADH + H(+) [RHEA:18829]
  Location: Cytoplasm
  Function: Catalyzes the oxidation of erythronate-4-phosphate to 3-hydroxy-2-oxo-4-phosphonooxybutanoate.
  Evidence for the pathway: by sequence model
Step 3 of 5: Phosphoserine aminotransferase, gene serC (Shewmr4_1920), UniProt Q0HIX3, EC 2.6.1.52
  O-phospho-L-serine + 2-oxoglutarate = 3-phosphooxypyruvate + L-glutamate [RHEA:14329]
  4-(phosphooxy)-L-threonine + 2-oxoglutarate = (R)-3-hydroxy-2-oxo-4-phosphooxybutanoate + L-glutamate [RHEA:16573]
  Cofactors: pyridoxal 5'-phosphate
  Location: Cytoplasm
  Function: Catalyzes the reversible conversion of 3-phosphohydroxypyruvate to phosphoserine and of 3-hydroxy-2-oxo-4-phosphonooxybutanoate to phosphohydroxythreonine.
  Evidence for the pathway: by sequence model
